MNXR187274: reaction in the MetaNetX namespace

Reaction: NADH + 2-Oxo-carboxylates = (R)-2-Hydroxyacid + NAD(+)
Not balanced or not checked.
Compounds:
- NADH (MNXM10; chebi:57945), C21H27N7O14P2, charge -2, SMILES NC(=O)C1=CN([C@@H]2O[C@H](COP(=O)([O-])OP(=O)([O-])OC[C@H]3O[C@@H](N4C=NC5=C4N=CN=C5N)[C@H](O)[C@@H]3O)[C@@H](O)[C@H]2O)C=CC1
- 2-Oxo-carboxylates (MNXM481104; seedM:cpd21904), C2O3*, charge -1, SMILES [*]C(=O)C(=O)[O-]
- (R)-2-Hydroxyacid (MNXM729444; seedM:cpd12118), C2H2O3*, charge -1, SMILES [*][C@@H](O)C(=O)[O-]
- NAD(+) (MNXM8; chebi:57540), C21H26N7O14P2, charge -1, SMILES NC(=O)C1=CC=C[N+]([C@@H]2O[C@H](COP(=O)([O-])OP(=O)([O-])OC[C@H]3O[C@@H](N4C=NC5=C4N=CN=C5N)[C@H](O)[C@@H]3O)[C@@H](O)[C@H]2O)=C1

The same reaction in each source database:
- ModelSEED rxn47113: NAD + (R)-2-Hydroxyacid = NADH + H+ + 2-Oxo-carboxylates
